# NanR regulon

Organism: Bacteroides fragilis NCTC 9343
Source: RegPrecise 3
Regulator type: Transcription factor
Regulation mode: repressor
Size: 25 genes in 7 operons
Method: comparative genomics reconstruction; positions are relative to the first gene's start codon

Regulated operons:
Operon nanR
  Site: TTAATAAACAAATTAACTATCTT at -52 (score 4.8)
  nanR (BF1711): Putative N-acetylglucosamine repressor of sialic acid catabolism, ROK family
Operon nagB-II
  Site: TAGGTAAAAAAAGATTTTAATTT at -128 (score 4.8)
  nagB-II (BF2953): Glucosamine-6-phosphate deaminase (EC 3.5.99.6) / putative N-acetylglucosaminylphosphatidylinositol de-N-acetylase ( EC:3.5.1.89)
Operon nanH-nahA-estA-estS-bmnA-nahB-nanM-nahC-manA-bgaA-susC_Nan-3-susD_Nan-3
  Sites: TATATAATAAAATATTTAATTAA at -91 (score 5.6); ATAATAAAATATTTAATTAATAT at -88 (score 6.1); ATATTAATAAATAATAGTATTGA at -27 (score 5.1)
  nanH (BF1806): Sialidase (EC 3.2.1.18)
  nahA (BF1807): Beta-hexosaminidase (EC 3.2.1.52)
  estA (BF1808): Sialate-O-acetyltransferase
  estS (BF1809): Sialic acid-specific 9-O-acetylesterase
  bmnA (BF1810): Beta-mannosidase (EC 3.2.1.25)
  nahB (BF1811): Beta-hexosaminidase (EC 3.2.1.52)
  nanM (BF1812): Sialic acid-induced transmembrane protein YjhT(NanM), possible mutarotase
  nahC (BF1813): Beta-hexosaminidase (EC 3.2.1.52)
  manA (BF1814): Alpha-1,2-mannosidase
  bgaA (BF1815): Beta-galactosidase (EC 3.2.1.23)
  susC_Nan-3 (BF1816): TonB-dependent outer membrane transporter of sialic acid oligomers
  susD_Nan-3 (BF1817): Outer membrane polysaccharide binding protein for sialic acid oligomers
Operon nanA-nanE-II-nanT-II-PF04074
  Sites: TTATTAATAAAATATTTTATTAT at -150 (score 6.3); ATATTAAAAATCTATATCATTAA at -41 (score 5.3)
  nanA (BF1712): N-acetylneuraminate lyase (EC 4.1.3.3)
  nanE-II (BF1713): N-acetylmannosamine 2-epimerase
  nanT-II (BF1714): Predicted N-acetyl-neuraminate transporter, MFS family
  PF04074 (BF1715): Conserved hypothetical protein, PF04074 family
Operon susC_Nan-5-susD_Nan-5
  Site: ATTATAATTTTCTTTATTATTAA at -39 (score 5.3)
  susC_Nan-5 (BF1719): TonB-dependent outer membrane transporter of sialic acid oligomers
  susD_Nan-5 (BF1720): Outer membrane polysaccharide binding protein for sialic acid oligomers
Operon fucA
  Site: TATTTAATATAATTATATAATAT at -21 (score 5.3)
  fucA (BF1796): Alpha-L-fucosidase (EC 3.2.1.51)
Operon exbB-BF3529-exbD-exbD2
  Site: ATAATAATAATTTAATTAATTAA at -43 (score 5.5)
  exbB (BF3530): Outer membrane transport system, transport protein ExbB
  BF3529: hypothetical protein
  exbD (BF3528): Outer membrane transport system, transport protein ExbD
  exbD2 (BF3527): Outer membrane transport system, transport protein ExbD

Biological process: Sialic acid utilization; N-acetylglucosamine utilization
Effector: N-acetylglucosamine; N-acetylneuraminic acid
Regulator family: ROK
Regulator locus tag: BF1711
Regulog: NanR - Bacteroidaceae
